AK7 (Homo sapiens): relations recorded in Comparative Toxicogenomics Database
Pathway Commons computed the links between genes from records about chemicals. Many just mean that two genes share a chemical or a treatment in the cited papers.

AK7 has its expression controlled by NOG [PMID 27188386].
AK7 is affected by 2-palmitoylglycerol [PMID 37199045]; N(alpha)-methyl-L-tryptophan [PMID 31054353]; S-(1,2-dichlorovinyl)-L-cysteine [PMID 35811015]; aristolochic acid A [PMID 33212167]; belinostat [PMID 27188386]; benzo[a]pyrene [PMID 21871943]; bisphenol A [PMID 30816183, 32528016, 33670352]; deoxynivalenol [PMID 26763390, 35307453]; dorsomorphin [PMID 27188386]; entinostat [PMID 27188386]; phenylmercury acetate [PMID 26272509, 27188386]; silicon dioxide [PMID 25895662]; trichostatin A [PMID 24935251]; valproic acid [PMID 23179753, 25979313, 27188386]; vorinostat [PMID 27188386].